# large subunit ribosomal protein L12
KEGG ortholog K02869
Symbol: RP-L12, rpl12

[Pathways]
- Ribosome (map03010)

[Functional classification]
- KEGG Orthology (KO) > Brite Hierarchies > Protein families: genetic information processing > Ribosome
- Ribosome > Ribosomal proteins > Archaea > Large subunit
- Ribosomal proteins [br01610.html] > Ribosomal proteins in prokaryotes and eukaryotes

[Cross-references]
- COG: COG2058
- GO: 0022625

[References]
- Odintsova TI et al. Characterization and analysis of posttranslational modifications of the human large cytoplasmic ribosomal subunit proteins by mass spectrometry and Edman sequencing. J Protein Chem 22:249-58 (2003) doi:10.1023/a:1025068419698
- Maki Y et al. Three binding sites for stalk protein dimers are generally present in ribosomes from archaeal organism. J Biol Chem 282:32827-33 (2007) doi:10.1074/jbc.M705412200
